Pathway: glycolysis
Organism: Cupriavidus pinatubonensis (strain JMP 134 / LMG 1197) (Cupriavidus necator (strain JMP 134))

Class: Carbohydrate degradation

Sub-pathway: D-glyceraldehyde 3-phosphate and glycerone phosphate from D-glucose
Step 2 of 4: Glucose-6-phosphate isomerase 1, gene pgi1 (Reut_A1386), UniProt Q472C7, EC 5.3.1.9
  alpha-D-glucose 6-phosphate = beta-D-fructose 6-phosphate [RHEA:11816]
  Location: Cytoplasm
  Evidence for the pathway: by sequence model
Step 2 of 4: Glucose-6-phosphate isomerase 2, gene pgi2 (Reut_A1649), UniProt Q471B8, EC 5.3.1.9
  alpha-D-glucose 6-phosphate = beta-D-fructose 6-phosphate [RHEA:11816]
  Location: Cytoplasm
  Function: Catalyzes the reversible isomerization of glucose-6-phosphate to fructose-6-phosphate.
  Evidence for the pathway: by sequence model

Sub-pathway: D-glyceraldehyde 3-phosphate from glycerone phosphate
Step 1 of 1: Triosephosphate isomerase, gene tpiA (Reut_A0959), UniProt Q473U5, EC 5.3.1.1
  D-glyceraldehyde 3-phosphate = dihydroxyacetone phosphate [RHEA:18585]
  Location: Cytoplasm
  Function: Involved in the gluconeogenesis. Catalyzes stereospecifically the conversion of dihydroxyacetone phosphate (DHAP) to D-glyceraldehyde-3-phosphate (G3P).
  Evidence for the pathway: by sequence model

Sub-pathway: pyruvate from D-glyceraldehyde 3-phosphate
Step 3 of 5: 2,3-bisphosphoglycerate-dependent phosphoglycerate mutase, gene gpmA (Reut_A0304), UniProt Q476J7, EC 5.4.2.11
  (2R)-2-phosphoglycerate = (2R)-3-phosphoglycerate [RHEA:15901]
  Function: Catalyzes the interconversion of 2-phosphoglycerate and 3-phosphoglycerate.
  Evidence for the pathway: by sequence model
Step 4 of 5: Enolase, gene eno (Reut_A1091), UniProt Q473G4, EC 4.2.1.11
  (2R)-2-phosphoglycerate = phosphoenolpyruvate + H2O [RHEA:10164]
  Cofactors: Mg(2+)
  Location: Cytoplasm. Secreted. Cell surface
  Function: Catalyzes the reversible conversion of 2-phosphoglycerate (2-PG) into phosphoenolpyruvate (PEP). It is essential for the degradation of carbohydrates via glycolysis.
  Evidence for the pathway: by sequence model
